Cancer Metastasis and Treatment Resistance: Mechanistic Insights and Therapeutic Targeting of Cancer Stem Cells and the Tumor Microenvironment
Cancer Metastasis and Treatment Resistance: Mechanistic Insights and Therapeutic Targeting of Cancer Stem Cells and the Tumor Microenvironment. Ethan J. Kilmister, et al. Biomedicines. 2022 Nov;10(11):2988. PMC9687343, F5

The renin-angiotensin system and its bypass loops and converging signaling pathways can be targeted at different points. The renin-angiotensin system (black) regulates blood pressure, stem cell differentiation, and tumor development. Bypass loops in the system involving cathepsins and chymase (green) provide redundancy, while convergent inflammatory and development signaling pathways (blue) have multiple roles and effects. Multiple points of the pathway can be targeted by specific inhibitors (red). ACE, angiotensin converting enzyme; ARBs, AT1R blockers; ROS, reactive oxygen species; NSAIDS, non-steroidal anti-inflammatory drugs. Adapted from Frontiers in Oncology []. Diagram recreated with BioRender.com, accessed on 1 November 2022.

Candidate Homo sapiens genes, from OCR of the figure and alias matching: CTNNB1, MT-CO2, ACE
Candidate Mus musculus genes, from OCR of the figure and alias matching: Ctnnb1, mt-Co2, Ace
